D-alanine degradation in Xanthomonas campestris pv. campestris (strain 8004)

Class: Amino-acid degradation

Sub-pathway: NH(3) and pyruvate from D-alanine
Step 1 of 1: D-amino acid dehydrogenase, gene dadA (XC_3719), UniProt Q4UQB4, EC 1.4.99.-
  a D-alpha-amino acid + A + H2O = a 2-oxocarboxylate + AH2 + NH4(+) [RHEA:18125]
  Cofactors: FAD
